Reaction: (24E)-3alpha,7alpha-dihydroxy-5beta-cholest-24-en-26-oyl-CoA + 2 NADP(+) + 3 H2O = (24R,25R)-3alpha,7alpha,24-trihydroxy-5beta-cholestan-26-oyl-CoA + 2 H(+) + O2 + 2 NADPH
Mass and charge balanced.

The same reaction in each source database:
- BiGG: 3 H2O H2O + 2 Nicotinamide adenine dinucleotide phosphate + 3alpha,7alpha-Dihydroxy-5beta-cholest-24-enoyl-CoA = 2 H+ + 2 Nicotinamide adenine dinucleotide phosphate - reduced + O2 O2 + 3alpha,7alpha,24-Trihydroxy-5beta-cholestanoyl-CoA

Names: Hydroxysteroid (17-Beta) Dehydrogenase 4

Source identifiers: BiGG HSD17B42x_1
MetaNetX MNXR158931
